Glycosphingolipid biosynthesis - ganglio series in Zea mays
Subsystem of Published model iRS1563, a genome-scale metabolic model of Zea mays. It holds 2 reactions and 9 genes.
The model file names no subsystems; reactions are grouped by the subsystem or pathway that their identifiers have in BiGG, VMH, KEGG or MetaCyc, so a group may be only a fragment of its pathway.

1. D-Galactosyl-N-acetyl-D-galactosaminyl-(N-acetylneuraminyl)-D-
   H2O + Glycan (G00110_c) → Galactose + Glycan (G00109_c)  (cytoplasm)
   Genes: LOC100282315 [GRMZM2G000481] or LOC100273682 [GRMZM2G012404]

2. N-Acetyl-D-galactosaminyl-(N-acetylneuraminyl)-D-galactosyl-D-
   H2O + Glycan (G00109_c) → N-Acetyl-D-galactosamine + Glycan (G00108_c)  (cytoplasm)
   Genes: LOC100279709 [GRMZM2G105755] or LOC100283446 [GRMZM2G003038] or LOC100284053 [GRMZM2G136599] or AC198353.5_FG004 [AC198353_DOT_5_FG004] or LOC100274531 [GRMZM2G160752] or LOC100273522 [GRMZM2G037624] or LOC100283446 [GRMZM2G003038] or LOC100383639 [GRMZM2G128648]